chlorophyll synthase, putative (Solyc11g012850.1) (Solyc11g012850.1, UniProt K4D689)

Organism: not recorded

Reactions catalysed
Phytyl diphosphate + chlorophyllide a  => Chlorophyll a + Pyrophosphate
chlorophyllide a  + all-trans-geranyl-geranyl diphosphate => geranylgeranyl-chlorophyll a + Pyrophosphate
Chlorophyllide b + Phytyl diphosphate => Chlorophyll b + Diphosphate
Chlorophyll a + Diphosphate => chlorophyllide a  + Phytyl diphosphate